# oxaloacetate decarboxylase (Na+ extruding) subunit alpha
KEGG ortholog K01571
Symbol: oadA
EC: 7.2.4.2

Reactions catalysed
- Oxaloacetate + 2 Sodium cation <=> Pyruvate + CO2 + 2 Sodium cation (R12212)

Pathways
- Pyruvate metabolism (map00620)
- Metabolic pathways (map01100)

Functional classification
- KEGG Orthology (KO) > Brite Hierarchies > Protein families: signaling and cellular processes > Transporters
- Enzymes > 7. Translocases > 7.2  Catalysing the translocation of inorganic cations > 7.2.4  Linked to decarboxylation > 7.2.4.2  oxaloacetate decarboxylase (Na+ extruding)
- Transporters > Other transporters > Primary active transporters

Cross-references
- COG: COG3632
- GO: 0008948
- TC: 3.B.1.1.1 3.B.1.1.6

References
- Woehlke G et al. Sequence of the sodium ion pump oxaloacetate decarboxylase from Salmonella typhimurium. J Biol Chem 267:22798-803 (1992) PMID:1331067
